Caption: The pathogenesis of sepsis-induced AKI. The pathogenesis of sepsis-induced AKI includes 1) dysregulated immune responses and systemic inflammation including the release of pro-inflammatory cytokines such as IL-1β, IL-6, IL-8, IL-18, TNF-α, chemokines and ROS, and the activation of the complement system and the NLRP3 inflammasome; 2) hemodynamic changes including alterations of renal blood flow, macrocirculation and microcirculation; 3) dysfunction of renal microvascular endothelial cells including increased microvascular permeability mediated by the VEGF/VEGFR2, ANG2/Tie2, and S1P/S1PR1 signaling pathways, and shedding of endothelial glycocalyx; 4) the injury of renal tubular epithelial cells mediated by the TLRs/NF- κB signaling pathway and reduced autophagy at the late stage of sepsis, which result in the release of pro-inflammatory cytokines and over-production of ROS and mitochondrial injury. AKI, acute kidney injury; IL, interleukin; TNF-α, tumor necrosis factor-α; ROS, reactive oxygen species; NLRP3, nucleotide-binding oligomerization domain-like receptor protein 3; VEGF, vascular endothelial growth factor; VEGFR2, VEGF receptor 2; ANG2, Angiopoietin 2; TLRs, Toll-like receptors; NF- κB, nuclear factor kappa B.
Paper: Sepsis-induced AKI: From pathogenesis to therapeutic approaches. Fang-Fang He, et al. Front Pharmacol. 2022;13:981578. PMC9522319, F1
Pathway figure: Sepsis-induced AKI: From pathogenesis to therapeutic approaches
